A drug

Properties:
* Formula: C41H79N3O12
* Exact mass: 805.5664
* Mol weight: 806.08

Efficacy:
* Antibacterial (veterinary)

Interactions:
* Drug interaction

Class:
* Antibacterial
* DG01551  Macrolide antibiotic
* DG01875  15-Membered ring macrolide antibiotic

Name of this drug: Tulathromycin (JAN/USAN/INN)
KEGG drug D06258

Classification:
* Drug groups > Antibacterial > DG01551  Macrolide antibiotic > DG01875  15-Membered ring macrolide antibiotic
* Antimicrobials > Antibacterials > Protein biosynthesis inhibitor > Macrolide

Comment:
* Component: Tulathromycin A, Tulathromycin B

Cross-references:
* PubChem: 47207916
